Wnt signaling pathway participated in the activation of hepatic stellate cells
Wnt5a participates in hepatic stellate cell activation observed by gene expression profile and functional assays. Wu-Jun Xiong, et al. World J Gastroenterol. 2012 Apr 21;18(15):1745-1752. PMC3332287, F2

Wnt signaling pathway participated in the activation of hepatic stellate cells. 1Differentially expressed genes revealed by microarray. TGF-β1: Transforming growth factor-β1; PKC: Protein kinase; CamKII: Calcium calmodulin mediated kinase II; LRP: Low density lipoprotein receptor-related protein; GBP: Paternally expressed 12; APC: Adenomatous polyposis coli; CBP: CREB binding protein; PKC: Protein kinase C; NFAT: Nuclear factor of activated T cells; PLC: Phospholipase c.

Text mining of the figure suggests these Homo sapiens genes: NLK, PROC, APC, SMAD4, SMAD3, LRP6, LRP5, CER1, SKP1, RBX1, ROCK2
